A drug

Properties:
  Formula: C23H20N2O3S
  Exact mass: 404.1195
  Mol weight: 404.4815

Efficacy:
  Gout suppressant, Uricosuric

Interactions:
  Drug interaction

Class:
  Musculo-skeletal system agent
  DG02042  Uricosurics

This drug is Sulfinpyrazone (JAN/USP/INN).
KEGG drug D00449
Also called: Anturane (TN)

Classification:
  Anatomical Therapeutic Chemical (ATC) classification > M MUSCULO-SKELETAL SYSTEM > M04 ANTIGOUT PREPARATIONS > M04A ANTIGOUT PREPARATIONS > M04AB Preparations increasing uric acid excretion > M04AB02 Sulfinpyrazone
  Drug groups > Musculo-skeletal system agent > DG02042  Uricosurics

Comment:
  Same as: C07317
  ATC code: M04AB02

Cross-references:
  CAS: 57-96-5
  PubChem: 7847515
  ChEBI: 9342
  LigandBox: D00449
  NIKKAJI: J1.384F
